EC 3.1.4.38: glycerophosphocholine cholinephosphodiesterase (BRENDA)
Reaction: sn-glycero-3-phosphocholine + H2O = glycerol + phosphocholine
Class: Hydrolases > Acting on ester bonds > Phosphoric-diester hydrolases
Synonyms: L-3-glycerylphosphinicocholine cholinephosphohydrolase, Zn2+-glycerophosphocholine cholinphosphodiesterase, Zn2+-GPC cholinphosphodiesterase, p-nitrophenylphosphocholine cholinphosphodiesterase, Co2+-glycerophosphocholine cholinphosphodiesterase, glycerophosphocholine choline phosphodiesterase, alkaline lysosphingomyelinase, GPC-Cpde, glycosylphosphatidylinositol-anchored alkaline hydrolase, GPI-anchored alkaline hydrolase, GPC-CP, GPC-CP14, ENPP6, ectonucleotide pyrophosphatase/phosphodiesterase family member 6
KEGG pathways: Glycerolipid metabolism
MetaCyc pathways: 1,3-propanediol biosynthesis (engineered)

Protein:
- Rattus norvegicus, Homo sapiens, Mus musculus, Bos taurus, Bos taurus Norwegian Red Cattle [Abra 1976, Abra 1975, Janzen 1990, Sok D.E.; Kim 1992, Monge 1993, Sok D.E.; Kim 1994, Sok D.E. 1996, Lee 1997, Sok 1998a, Sok 1998b, Lee 1999, Kanfer 1989a, Kanfer 1989b, Sok 1992, Greiner-Tollersrud 2013]
- NBRC15675; no activity in Streptomyces lividans, no activity in Streptomyces lividans 1326 [Sugimori 2014]
- Enpp6 (Q8BGN3); Mus musculus [Morita 2016]
- gpc-cp (U6C6H1) (isolation and identification, gene gpc-cp); Streptomyces sanglieri, Streptomyces sanglieri A14 [Sugimori 2014]

Natural substrates and products:
- lysophosphatidylcholine + H2O -> choline + 2-lysophosphatidate; Bos taurus, Bos taurus Norwegian Red Cattle [Greiner-Tollersrud 2013]
- lysosphingomyelin + H2O -> ? (best substrate of the soluble isozyme sGPC-Cpde); Bos taurus, Bos taurus Norwegian Red Cattle [Greiner-Tollersrud 2013]
- sn-glycero-3-phosphocholine + H2O -> ?; Rattus norvegicus [Abra 1975]
- sn-glycero-3-phosphocholine + H2O -> glycerol + phosphocholine; Streptomyces sanglieri, Streptomyces sanglieri A14 [Sugimori 2014]
- sn-glycero-3-phosphocholine + H2O -> glycerol + phosphocholine (the choline moiety of glycero-3-phosphocholine is incorporated into phosphocholine in an ENPP6-dependent manner both in vivo and in vitro); Mus musculus [Morita 2016]

Substrates and products:
- substrate specificity, overview. The enzyme exhibits specificity toward glycerol-3-phosphocholine and glycerol-3-phosphoethanolamine and hydrolyzes glycerol-3-phosphate and lysophosphatidylcholine. The enzyme shows no activity toward any diacylglycerophospholipids and little activity toward other glycerol-3-phosphodiesters and lysophospholipids, no activity with sn-glycerol-3-phosphoserine, L-alpha-lysophosphatidylinositol, L-alpha-lysophosphatidylserine, L-alpha-lysophosphatidylglycerol, 1,2-dipalmitoyl-sn-glycero-3-phosphocholine, 1,2-dimyristoyl-snglycero-3-phosphate, 1-palmitoyl-2-oleoyl-sn-glycero-3-phospho-rac-(1-glycerol), L-alpha-phosphatidylinositol, sphingomyelin, beta-acetyl-gamma-sn-hexadecyl-L-alpha-phosphatidylcholine, or 1-O-1'-(Z)-octadecenyl-2-hydroxy-sn-glycero-3-phosphoethanolamine, poor activity with 1-O-1'-(Z)-octadecenyl-2-hydroxy-sn-glycero-3-phosphocholine, L-alpha-lysophosphatidylethanolamine, or 1-palmitoyl-2-oleoyl-sn-glycero-3-phospho-L-serine; Streptomyces sanglieri, Streptomyces sanglieri A14 [Sugimori 2014]
- the soluble isozyme sGPC-Cpde is specific for lysosphingomyelin, displaying 1 to 2 orders of magnitude higher catalytic activity than towards sn-glycero-3-phosphocholine and lysophosphatidylcholine; Bos taurus, Bos taurus Norwegian Red Cattle [Greiner-Tollersrud 2013]
- 4-nitrophenyl phosphate + H2O -> 4-nitrophenol + phosphate; Rattus norvegicus [Kanfer 1989a]
- 4-nitrophenyl phosphocholine + H2O -> 4-nitrophenol + phosphocholine; Bos taurus [Greiner-Tollersrud 2013]
- L-alpha-lysophosphatidylcholine + H2O -> ?; Streptomyces sanglieri, Streptomyces sanglieri A14 [Sugimori 2014]
- lysophosphatidylcholine + H2O -> ? (first leaving group is acylglycerol, second is phosphocholine); Bos taurus, Bos taurus Norwegian Red Cattle [Greiner-Tollersrud 2013]
- lysosphingomyelin + H2O -> ? (best substrate of the soluble isozyme sGPC-Cpde. First leaving group is sphingosin, second is phosphocholine); Bos taurus, Bos taurus Norwegian Red Cattle [Greiner-Tollersrud 2013]
- p-aminophenylphosphocholine + H2O -> p-aminophenol + choline phosphate; Bos taurus [Sok 1998b]
- p-nitrophenylphosphocholine + H2O -> p-nitrophenol + choline phosphate; Rattus norvegicus, Mus musculus [Kanfer 1989a, Sok 1992]
- p-nitrophenylphosphocholine + H2O <=> p-nitrophenol + choline phosphate; Mus musculus, Bos taurus [Sok D.E.; Kim 1992, Sok D.E.; Kim 1994, Sok D.E. 1996, Lee 1997, Sok 1998a, Sok 1998b]
- sn-glycero-3-phosphocholine + H2O -> glycerol + choline phosphate; Mus musculus [Sok 1992]
- sn-glycero-3-phosphocholine + H2O -> glycerol + phosphocholine; Mus musculus [Morita 2016]
- sn-glycero-3-phosphocholine + H2O -> glycerol + phosphocholine (first leaving group is glycerol, second is phosphocholine); Bos taurus [Greiner-Tollersrud 2013]
- sn-glycero-3-phosphocholine + H2O <=> glycerol + choline phosphate; Rattus norvegicus, Homo sapiens, Mus musculus [Abra 1976, Abra 1975, Janzen 1990, Sok D.E.; Kim 1992]
- sn-glycerol-3-phosphate + H2O -> glycerol + phosphate (lower activity); Streptomyces sanglieri, Streptomyces sanglieri A14 [Sugimori 2014]
- sn-glycerol-3-phosphocholine + H2O -> glycerol + phosphocholine (best substrate); Streptomyces sanglieri, Streptomyces sanglieri A14 [Sugimori 2014]
- sn-glycerol-3-phosphoethanolamine + H2O -> glycerol + phosphoethanolamine (high activity); Streptomyces sanglieri [Sugimori 2014]

Metals and ions:
- the enzyme is metal ion-independent, no effect by 2 mm Mg2+ and K+; Streptomyces sanglieri [Sugimori 2014]
- Ca2+ (14% activation at 2 mM); Streptomyces sanglieri [Sugimori 2014]
- Ca2+ (Ca2+ is required for maximum activity in brain tissues not in myelin); Rattus norvegicus [Abra 1976, Kanfer 1989a]
- Co2+; Bos taurus [Lee 1997]
- Co2+ (activates); Bos taurus [Greiner-Tollersrud 2013]
- Co2+ (stimulates to 140%); Bos taurus [Sok D.E. 1996]
- Cu2+; Bos taurus [Sok D.E. 1996]
- Cu2+ (inhibites competitively); Bos taurus [Lee 1997]
- Cu2+ (potentiates the oxidative inactivation of ascorbate); Bos taurus [Sok 1998a]
- Mn2+; Bos taurus [Lee 1997]
- Mn2+ (is able to stabilize the enzyme); Bos taurus [Sok D.E. 1996]
- Na+ (11% activation at 2 mM); Streptomyces sanglieri [Sugimori 2014]
- Zn2+; Bos taurus [Lee 1997, Sok 1998a, Sok 1998b]
- Zn2+ (Zn2+ is required for maximum activity); Mus musculus [Sok D.E.; Kim 1992]
- Zn2+ (optimal concentration is 0.25mM Zn2+); Rattus norvegicus [Kanfer 1989a]
- Zn2+ (required); Mus musculus [Sok 1992]
- Zn2+ (stabilizes and stimulates to 96%); Bos taurus [Sok D.E. 1996]

Activators (+):
- poor activation by 2 mM DTT and SDS; Streptomyces sanglieri [Sugimori 2014]
- 2-mercaptoethanol; Streptomyces sanglieri [Sugimori 2014]
- EDTA (13% activation at 2 mM); Streptomyces sanglieri [Sugimori 2014]

Inhibitors (-):
- no inhibition by 2 mM SDS or DTT, poor inhibition by 2 mm iodoacetamide; Streptomyces sanglieri [Sugimori 2014]
- 2-mercaptoethanol; Bos taurus [Sok 1998b]
- 3-mercaptobutanol; Bos taurus [Sok 1998b]
- 3-morpholinosydnonimine; Bos taurus [Sok 1998b]
- ascorbate (oxidative inactivation of the Zn2+ -enzyme); Bos taurus [Sok 1998a]
- carnitine; Bos taurus [Sok 1998b]
- choline (competitive inhibitor); Bos taurus [Lee 1997, Sok 1998a]
- Co2+ (80.6% inhibition at 2 mM); Streptomyces sanglieri [Sugimori 2014]
- Cu2+ (complete inhibition at 2 mM); Streptomyces sanglieri [Sugimori 2014]
- cysteamine; Bos taurus [Sok 1998b]
- dipropionylphosphatidylcholine; Bos taurus [Sok 1998b]
- EDTA; Rattus norvegicus [Abra 1975]
- EDTA (no enzyme activity with prior incubation); Mus musculus [Sok D.E.; Kim 1992]
- EDTA (reduced activity of 20% with 2 mM); Rattus norvegicus [Abra 1976]
- EDTA (reduced activity of 90% with 0.25 mM in myelin); Rattus norvegicus [Kanfer 1989a]
- Fe2+ (49.4% inhibition at 2 mM); Streptomyces sanglieri [Sugimori 2014]
- hexyl-beta-glucoside; Rattus norvegicus [Kanfer 1989a]
- HO-radical-generator (5 mM H2O2 plus 5 mM KCl plus 0.5 units horseradish peroxidase); Bos taurus [Sok 1998b]
- Mn2+ (20.5% inhibition at 2 mM); Streptomyces sanglieri [Sugimori 2014]
- p-nitrophenylphosphate (competitive inhibitor); Rattus norvegicus [Kanfer 1989a]
- p-Nitrophenylphosphorylcholine (competitive inhibitor); Rattus norvegicus [Kanfer 1989a]
- phosphocholine; Bos taurus [Sok 1998b]
- PMSF (21.2% inhibition at 2 mM); Streptomyces sanglieri [Sugimori 2014]
- tellurite (inhibitory effect is greater on the Zn2+ -enzyme); Bos taurus [Lee 1997]
- tellurium tetrachloride (potent competitive inhibitor); Mus musculus [Sok 1992]
- Tetranitromethane; Bos taurus [Sok 1998b]
- thiocholine (inhibitory effect is greater on the Co2+ -enzyme); Bos taurus [Lee 1997]
- thioglycerol; Bos taurus [Sok 1998b]
- Zn2+ (99.6% inhibition at 2 mM); Streptomyces sanglieri [Sugimori 2014]

Ki:
- 0.0007 mM for tellurium tetrachloride (pH 10, 20°C, hydrolysis of p-nitrophenylphosphocholine); Mus musculus [Sok 1992]
- 0.0015 mM for tellurium tetrachloride (pH 10, 20°C, hydrolysis of sn-glycero-3-phosphocholine); Mus musculus [Sok 1992]

KM:
- 0.005 mM for lysosphingomyelin (soluble isozyme, pH 8.0, 37°C); Bos taurus [Greiner-Tollersrud 2013]
- 0.0055 mM for p-nitrophenylphosphocholine (Zn2+ is required for maximum activity); Mus musculus [Sok D.E.; Kim 1992]
- 0.009-0.015 mM for p-nitrophenylphosphocholine; Bos taurus [Lee 1997]
- 0.016 mM for p-nitrophenylphosphocholine; Bos taurus [Sok D.E. 1996, Sok 1998b]
- 0.034 mM for 4-nitrophenyl phosphocholine (soluble isozyme, pH 8.0, 37°C); Bos taurus [Greiner-Tollersrud 2013]
- 0.048 mM for sn-glycero-3-phosphocholine; Mus musculus [Sok D.E.; Kim 1992]
- 0.074 mM for p-aminophenylphosphocholine; Bos taurus [Sok 1998b]
- 0.2 mM for sn-glycero-3-phosphocholine; Rattus norvegicus [Kanfer 1989a]
- 0.3 mM for p-nitrophenylphosphorylthymidine; Rattus norvegicus [Kanfer 1989a]
- 0.33 mM for p-nitrophenylphosphocholine; Rattus norvegicus [Kanfer 1989a]
- 1.41 mM for sn-glycerol-3-phosphocholine (pH 7.2, 37°C); Streptomyces sanglieri [Sugimori 2014]
- 2 mM for lysophosphatidylcholine (soluble isozyme, pH 8.0, 37°C); Bos taurus [Greiner-Tollersrud 2013]
- 2 mM for sn-glycero-3-phosphocholine; Rattus norvegicus [Abra 1976]
- 5 mM for sn-glycero-3-phosphocholine (soluble isozyme, pH 8.0, 37°C); Bos taurus [Greiner-Tollersrud 2013]
- 66.6 mM for 4-nitrophenyl phosphate; Rattus norvegicus [Kanfer 1989a]

kcat:
- 1 s-1 for sn-glycero-3-phosphocholine (soluble isozyme, pH 8.0, 37°C); Bos taurus [Greiner-Tollersrud 2013]
- 2 s-1 for 4-nitrophenyl phosphocholine (soluble isozyme, pH 8.0, 37°C); Bos taurus [Greiner-Tollersrud 2013]
- 2.5 s-1 for lysophosphatidylcholine (soluble isozyme, pH 8.0, 37°C); Bos taurus [Greiner-Tollersrud 2013]
- 29 s-1 for sn-glycerol-3-phosphocholine (pH 7.2, 37°C); Streptomyces sanglieri [Sugimori 2014]
- 65 s-1 for lysosphingomyelin (soluble isozyme, pH 8.0, 37°C); Bos taurus [Greiner-Tollersrud 2013]

kcat/KM:
- 1 mM-1 s-1 for sn-glycero-3-phosphocholine (soluble isozyme, pH 8.0, 37°C); Bos taurus [Greiner-Tollersrud 2013]
- 10 mM-1 s-1 for lysophosphatidylcholine (soluble isozyme, pH 8.0, 37°C); Bos taurus [Greiner-Tollersrud 2013]
- 20.6 mM-1 s-1 for sn-glycerol-3-phosphocholine (pH 7.2, 37°C); Streptomyces sanglieri [Sugimori 2014]
- 200 mM-1 s-1 for lysosphingomyelin (soluble isozyme, pH 8.0, 37°C); Bos taurus [Greiner-Tollersrud 2013]
- 70 mM-1 s-1 for 4-nitrophenyl phosphocholine (soluble isozyme, pH 8.0, 37°C); Bos taurus [Greiner-Tollersrud 2013]

Specific activity:
- 0.046 µmol/min/mg; Bos taurus [Sok D.E. 1996]
- 0.276 µmol/min/mg; Bos taurus [Lee 1997]
- 282 µmol/min/mg (purified recombinant His-tagged enzyme, pH 7.2, 37°C); Streptomyces sanglieri [Sugimori 2014]
- 3.2 µmol/min/mg (purified native soluble isozyme, pH 8.0, 37°C, substrate 4-nitrophenyl phosphocholine); Bos taurus [Greiner-Tollersrud 2013]
- 583 µmol/min/mg (purified native enzyme, pH 7.2, 37°C); Streptomyces sanglieri [Sugimori 2014]

Function:
- evolution (the enzyme may be a member of the PLC/acid phosphatase protein superfamily, and the member of a distinct family, unlike glycerophosphocholine phosphodiesterase (EC 3.1.4.2) and alkaline phosphatase (EC 3.1.3.1)); Streptomyces sanglieri [Sugimori 2014]
- evolution (the soluble isozyme belongs to the eNPP enzyme family); Bos taurus [Greiner-Tollersrud 2013]
- metabolism (sn-glycerol-3-phosphocholine hydrolysis by the enzme might represent a different metabolic pathway for acquisition of a phosphorus source in actinomycetes); Streptomyces sanglieri [Sugimori 2014]
- physiological function (ENPP6-deficient mice exhibit fatty liver and hypomyelination); Mus musculus [Morita 2016]
- physiological function (the soluble isozyme may function in the sphingomyelin signaling, rather than in the homeostasis of acylglycerophosphocholine metabolites); Bos taurus [Greiner-Tollersrud 2013]

Localisation:
- the truncated high mannose and bisected hybrid type glycans linked to N118 and N341 of the soluble isozyme sGPC-Cpde is a hallmark of glycans in lysosomal glycoproteins, subjected to GlcNAc-1-phosphorylation en route through the Golgi apparatus. The soluble isozyme sGPC-Cpde may originate from the lysosomes, suggesting that lysosomal sorting contributes to the level of membrane isozyme mGPC-Cpde on the myelin membrane; Bos taurus [Greiner-Tollersrud 2013]
- cytosol (22-34% of activity); Mus musculus [Sok D.E.; Kim 1994]
- cytosol (25% of activity); Rattus norvegicus [Abra 1976]
- extracellular; Streptomyces sanglieri [Sugimori 2014]
- membrane; Mus musculus, Bos taurus [Sok D.E.; Kim 1992, Sok D.E. 1996, Lee 1997, Sok 1998a, Sok 1998b, Lee 1999]
- membrane (44-50% activity in myelin); Mus musculus [Sok D.E.; Kim 1994]
- membrane (75% of activity); Rattus norvegicus [Abra 1976]
- membrane (8-27% activity in microsomes); Mus musculus [Sok D.E.; Kim 1994]
- membrane (myelin); Homo sapiens, Rattus norvegicus [Janzen 1990, Kanfer 1989a, Kanfer 1989b]
- membrane (two forms of brain GPC-Cpde, a membrane-linked, mGPC-Cpde, and a soluble, sGPC-Cpde); Bos taurus [Greiner-Tollersrud 2013]
- soluble (two forms of brain GPC-Cpde, a membrane-linked, mGPC-Cpde, and a soluble, sGPC-Cpde. The enzyme is solubilised by C-terminal proteolysis, releasing the GPI-anchor, the resulting soluble isozyme sGPCCpde exists in two conformations, a homodimer joined by a disulfide bridge linking C414 from each monomer, and a monomer resulting from proteolysis N-terminally to this disulfide bond); Bos taurus [Greiner-Tollersrud 2013]

Source tissue:
- brain; Rattus norvegicus, Mus musculus, Bos taurus [Abra 1976, Sok D.E.; Kim 1992, Sok D.E.; Kim 1994, Sok D.E. 1996, Lee 1997, Sok 1998a, Sok 1998b, Lee 1999, Kanfer 1989a, Kanfer 1989b, Sok 1992]
- brain (autopsy of nonaffected white matter and Multiple sclerosis plaques); Homo sapiens [Janzen 1990]
- brain (no activity in liver); Rattus norvegicus [Abra 1975]
- brain (two forms of brain GPC-Cpde, a membrane-linked, mGPC-Cpde, and a soluble, sGPC-Cpde); Bos taurus [Greiner-Tollersrud 2013]
- kidney; Bos taurus [Greiner-Tollersrud 2013]
- liver (high expression in liver sinusoidal endothelial cells); Mus musculus [Morita 2016]
- myelin membrane (membrane-linked isozyme mGPC-Cpde); Bos taurus [Greiner-Tollersrud 2013]
- oligodendrocyte (high expression); Mus musculus [Morita 2016]
- oligodendrocyte (the enzyme is expressed on the myelin membrane); Bos taurus [Greiner-Tollersrud 2013]
- oligodendrocyte cultured from newborn rats; Rattus norvegicus [Monge 1993]

Post-translational modification:
- glycoprotein (truncated high mannose and bisected hybrid type glycans are linked to N118 and N341 of the soluble isozyme sGPC-Cpde, a hallmark of glycans in lysosomal glycoproteins, subjected to GlcNAc-1-phosphorylation en route through the Golgi apparatus. All the four N-glycosylation sites N100KS, N118GS, N341ST and N406GS in the soluble isozyme sGPC-Cpde are occupied, mainly with endo H-sensitive glycans, QTOF-MS-MS analysis); Bos taurus [Greiner-Tollersrud 2013]
- phosphoprotein (truncated high mannose and bisected hybrid type glycans are linked to N118 and N341 of the soluble isozyme sGPC-Cpde, a hallmark of glycans in lysosomal glycoproteins, subjected to GlcNAc-1-phosphorylation en route through the Golgi apparatus); Bos taurus [Greiner-Tollersrud 2013]
- proteolytic modification (two forms of brain GPC-Cpde, a membrane-linked, mGPC-Cpde, and a soluble, sGPC-Cpde. The enzyme is solubilised by C-terminal proteolysis, releasing the GPI-anchor, the resulting soluble isozyme sGPCCpde exists as two conformations, a homodimer joined by a disulfide bridge linking C414 from each monomer, and a monomer resulting from proteolysis N-terminally to this disulfide bond); Bos taurus [Greiner-Tollersrud 2013]

Subunits:
- dimer (dimeric conformation of the soluble isozyme, 2 * 55000, SDS-PAGE); Bos taurus [Greiner-Tollersrud 2013]
- monomer (1 * 66000, SDS-PAGE, 1 * 70447, sequence calculation); Streptomyces sanglieri [Sugimori 2014]
- monomer (monomeric conformation of the soluble isozyme, 1 * 55000, SDS-PAGE); Bos taurus [Greiner-Tollersrud 2013]

Molecular weight:
- 110000 Da (dimeric conformation of the soluble isozyme, gel filtration); Bos taurus [Greiner-Tollersrud 2013]
- 110000 Da (enzyme is released as amphilic form by PLA2); Bos taurus [Lee 1999]
- 110000 Da (gel filtration, SDS-PAGE); Bos taurus [Sok D.E. 1996]
- 170000 Da (gel filtration); Mus musculus [Sok D.E.; Kim 1994]
- 230000 Da (enzyme activity in brain appears similar to myelin accumulation); Rattus norvegicus [Kanfer 1989b]
- 230000 Da (sucrose density gradient centrifugation); Rattus norvegicus [Abra 1976]
- 55000 Da (monomeric conformation of the soluble isozyme, gel filtration); Bos taurus [Greiner-Tollersrud 2013]
- 66000 Da (native enzyme, gel filtration); Streptomyces sanglieri [Sugimori 2014]
- 70447 Da (1 * 66000, SDS-PAGE, 1 * 70447, sequence calculation); Streptomyces sanglieri [Sugimori 2014]
- 74000 Da (SDS-PAGE); Mus musculus [Sok D.E.; Kim 1992]
- 75000 Da (gel filtration); Mus musculus [Sok D.E.; Kim 1992, Sok D.E.; Kim 1994]

pH optimum:
- 10.5; Rattus norvegicus, Mus musculus, Bos taurus [Abra 1976, Abra 1975, Sok D.E.; Kim 1992, Sok D.E.; Kim 1994, Sok D.E. 1996, Lee 1997]
- 7.2; Streptomyces sanglieri [Sugimori 2014]
- 8 (assay at); Bos taurus [Greiner-Tollersrud 2013]
- 9.5; Rattus norvegicus [Kanfer 1989a, Kanfer 1989b]

pH range:
- 6-9 (narrow pH range near pH 7); Streptomyces sanglieri [Sugimori 2014]
- 9-11; Mus musculus, Bos taurus [Sok D.E.; Kim 1992, Sok D.E.; Kim 1994, Sok 1998b]
- 9-11 (membrane bound enzyme is more stable at various pHs); Bos taurus [Sok D.E. 1996]

Temperature optimum:
- 37 °C (assay at); Bos taurus [Greiner-Tollersrud 2013]
- 40 °C; Streptomyces sanglieri [Sugimori 2014]
- 50 °C; Rattus norvegicus [Abra 1975]

Temperature range:
- 20-50 °C; Rattus norvegicus [Abra 1975]
- 37-60 °C (activity range with over 95% of maximal activity); Streptomyces sanglieri [Sugimori 2014]

pH stability:
- 5-10.5 (purified extracellular enzyme, 30 min, stable at); Streptomyces sanglieri [Sugimori 2014]

Thermal stability:
- 35-50 °C (90% loss of activity at 50oC); Mus musculus [Sok D.E.; Kim 1992]
- 4-45 °C (completely stable at); Streptomyces sanglieri [Sugimori 2014]
- 45-65 °C (62% loss of activity of the membrane bound enzyme after 1 h storage at 65oC); Bos taurus [Sok D.E. 1996]
- 45-65 °C (90% loss of activity of the soluble enzyme after 1 h storage at 65oC); Bos taurus [Sok D.E. 1996]
- 45-65 °C (membrane bound enzyme is stable at 45oC); Bos taurus [Sok D.E. 1996]
- 50 °C (purified extracellular enzyme, 30 min, stable at); Streptomyces sanglieri [Sugimori 2014]
- 55 °C (presence of Zn2+ increases heat stability); Rattus norvegicus [Kanfer 1989a]

Crystal structure:
- structure of ENPP6 in complex with phosphocholine. The choline moiety of the phosphocholine is recognized by a choline-binding pocket formed by conserved aromatic and acidic residues; Mus musculus [Morita 2016]

Cloning:
- gene gpc-cp, DNA and amino acid sequence determination and analysis, sequence comparison and phyogenetic tree, peptide sequencing, molecular cloning in Escherichia coli strain HST08, recombinant expression of the C-terminally His6-tagged enzyme in enzyme-lacking Streptomyces lividans strain 1326 (NBRC15675); Streptomyces sanglieri [Sugimori 2014]

Purification:
- native enzyme from brain 396fold by heat treatment at 60°C, concanavalin A affinity chromatography, and hydroxylapatite chromatography, followed by dialysis, anion exchange chromatography and gel filtration; Bos taurus [Greiner-Tollersrud 2013]
- partial; Rattus norvegicus [Abra 1976, Abra 1975]
- recombinant C-terminally His6-tagged enzyme from Streptomyces lividans strain 1326 by ammonium sulfate fractionation, nickel affinity and hydrophobic interaction chromatography, native extracellular enzyme 53fold from culture supernatant by ammonium sulfate fractionation, dialysis, anion exchange chromatography, and ultrafiltration, followed by hydrophobic interaction chromatography, ultrafiltration, two different steps of anion exxchange chromatography, ultrafiltration, gel filtration, ultrafiltration, cation exchange chromatography, and again ultrafiltration; Streptomyces sanglieri [Sugimori 2014]

Application:
- diagnostics (the enzyme is a myelin marker enzyme, reflecting the quantity of myelin and mature oligodendrocytes); Bos taurus [Greiner-Tollersrud 2013]

Names used:
- alkaline lysosphingomyelinase; Bos taurus [Greiner-Tollersrud 2013]
- ectonucleotide pyrophosphatase/phosphodiesterase family member 6; Mus musculus [Morita 2016]
- ENPP6; Mus musculus [Morita 2016]
- glycerophosphocholine choline phosphodiesterase; Bos taurus [Greiner-Tollersrud 2013]
- glycosylphosphatidylinositol-anchored alkaline hydrolase; Bos taurus [Greiner-Tollersrud 2013]
- GPC-CP; Streptomyces sanglieri [Sugimori 2014]
- GPC-CP14; Streptomyces sanglieri [Sugimori 2014]
- GPC-Cpde; Bos taurus [Greiner-Tollersrud 2013]
- GPI-anchored alkaline hydrolase; Bos taurus [Greiner-Tollersrud 2013]

References:
[Abra 1976] Abra, R.M.; Quinn, P.J. Some characteristics of sn-glycero 3-phosphocholine diesterases from rat brain (1976), Biochim. Biophys. Acta, 431, 631-639.
[Abra 1975] Abra, R.M.; Quinn, P.J. A novel pathway for phosphatidylcholine catabolism in rat brain homogenates (1975), Biochim. Biophys. Acta, 380, 436-441.
[Janzen 1990] Janzen, L.; Tourtellotte, W.W.; Kanfer J.N. Glycerylphosphocholine phosphocholine phosphodiesterase activity is reduced in multiple sclerosis plaques (1990), Exp. Neurol., 109, 243-246.
[Sok D.E.; Kim 1992] Sok D.E.; Kim, M.R. Characterization of a Zn(2+)-requiring glycerophosphocholine cholinephosphodiesterase possessing p-nitrophenylphosphocholine phosphodiesterase activity (1992), Biochem. J., 286, 435-440.
[Monge 1993] Monge, M.; Yuan, J.; Cabon, F.; Zalc, B.; Kanfer, J.N. Glycerophosphoryl-cholinephosphocholine phosphodiesterase activity during the differentiation of glial progenitor cells (1993), J. Neurosci. Res., 36, 441-445.
[Sok D.E.; Kim 1994] Sok D.E.; Kim, M.R. Brain myelin-bound Zn(2+)-glycerophosphocholine cholinephosphodiesterase is a glycosylphosphatidylinositol-anchored enzyme of two different molecular forms (1994), Neurochem. Res., 19, 97-103.
[Sok D.E. 1996] Sok D.E. Properties of a Zn(2+)-glycerophosphocholine cholinephosphodiesterase from bovine brain membranes (1996), Neurochem. Res., 21, 1193-1199.
[Lee 1997] Lee, J.Y.; Kim, M.R.; Kim, Y.B.; Myung, P.K.; Sok, D.E. Interaction of divalent metal ions with Zn(2+)-glycerophosphocholine cholinephosphodiesterase from ox brain (1997), Neurochem. Res., 22, 1471-1476.
[Sok 1998a] Sok, D.E. Ascorbate-induced oxidative inactivation of Zn2+-glycerophosphocholine cholinephosphodiesterase (1998), J. Neurochem., 70, 1167-1174.
[Sok 1998b] Sok, D.E. Active site of brain Zn2+-glycerophosphocholine cholinephosphodiesterase and regulation of enzyme activity (1998), Neurochem. Res., 23, 1061-1067.
[Lee 1999] Lee, J.Y.; Kim, M.R.; Sok, D.E. Release of GPI-anchored Zn2+-glycerophosphocholine cholinephosphodiesterase as an amphiphilic form from bovine brain membranes by bee venom phospholipase A2 (1999), Neurochem. Res., 24, 1043-1050.
[Kanfer 1989a] Kanfer, J.N; McCartney, D.G. Glycerophosphorylcholine phosphocholine phosphodiesterase activity of rat brain myelin (1989), J. Neurosci. Res., 24, 231-240.
[Kanfer 1989b] Kanfer, J.N; McCartney, D.G. Regional and developmental estimations of glycerophosphorylcholine phosphodiesterase activities in rat brain (1989), Dev. Neurosci., 11, 26-29.
[Sok 1992] Sok, D.E.; Kim, M.R. Selective inhibition of Zn2+-glycerophosphocholine cholinephosphodiesterase by tellurium tetrachloride (1992), Biochem. J., 284, 641-643.
[Sugimori 2014] Sugimori, D.; Ogasawara, J.; Okuda, K.; Murayama, K. Purification, characterization, molecular cloning, and extracellular production of a novel bacterial glycerophosphocholine cholinephosphodiesterase from Streptomyces sanglieri (2014), J. Biosci. Bioeng., 117, 422-430.
[Greiner-Tollersrud 2013] Greiner-Tollersrud, L.; Berg, T.; Stensland, H.M.; Evjen, G.; Greiner-Tollersrud, O.K. Bovine brain myelin glycerophosphocholine choline phosphodiesterase is an alkaline lysosphingomyelinase of the eNPP-family, regulated by lysosomal sorting (2013), Neurochem. Res., 38, 300-310.
[Morita 2016] Morita, J.; Kano, K.; Kato, K.; Takita, H.; Sakagami, H.; Yamamoto, Y.; Mihara, E.; Ueda, H.; Sato, T.; Tokuyama, H.; Arai, H.; Asou, H.; Takagi, J.; Ishitani, R.; Nishimasu, H.; Nureki, O.; Aoki, J. Structure and biological function of ENPP6, a choline-specific glycerophosphodiester-phosphodiesterase (2016), Sci. Rep., 6, 20995 .